A lipid-related gene of Rattus norvegicus (LIPID MAPS Proteome Database).

Summary: transcriptional activator or repressor; involved in determining the metabolic phenotype of hepatic cells [RGD, Feb 2006]
Function: Ligand-activated transcription factor. Activated by high concentrations of 9-cis-retinoic acid and all-trans-retinoic acid, but not by dexamethasone, cortisol or progesterone (in vitro). Regulation of the apolipoprotein A-I gene transcription. Binds to DNA site A (By similarity)
Similarity: Belongs to the nuclear hormone receptor family. NR2 subfamily
Similarity: Contains 1 nuclear receptor DNA-binding domain
Subcellular Location: Nucleus.
Subunit: Interacts with SQSTM1. Binds DNA as a dimer; homodimer or heterodimer with NR2F6. Interacts with NCOA1, NCOA2, NCOA3 and PPARGC1A. Interacts with ZFPM2 (By similarity)
Reactome pathways: Developmental Biology; Transcriptional regulation of white adipocyte differentiation
GO function: ligand-activated sequence-specific DNA binding RNA polymerase II transcription factor activity (ISS); retinoic acid binding (ISS); sequence-specific DNA binding (IDA); steroid hormone receptor activity (IEA); zinc ion binding (IEA)
GO process: anterior/posterior pattern specification (IEA); blood vessel morphogenesis (IEA); fertilization (IEA); forebrain development (IEA); intracellular receptor signaling pathway (ISS); limb development (IEA); maternal placenta development (IEA); negative regulation of cyclin-dependent protein serine/threonine kinase activity (IEA); negative regulation of endothelial cell migration (IEA); negative regulation of endothelial cell proliferation (IEA); negative regulation of transcription from RNA polymerase II promoter (IEA); neuron migration (IEA); placenta blood vessel development (IEA); positive regulation of transcription, DNA-templated (ISS); radial pattern formation (IEA); regulation of transcription, DNA-templated (IMP); regulation of transcription involved in lymphatic endothelial cell fate commitment (IEA); response to estradiol (IEP); skeletal muscle tissue development (IEA); trophoblast giant cell differentiation (IEA)
GO component: nucleus (IDA)
Domains: Nuclear hormone receptor, ligand-binding; Nuclear hormone receptor, ligand-binding, core; Steroid hormone receptor; Transcription factor COUP; Zinc finger, NHR/GATA-type; Zinc finger, nuclear hormone receptor-type

Together, these records describe Nr2f2, nuclear receptor subfamily 2, group F, member 2 (Rattus norvegicus).